A drug

## Properties
- Component: Jujube, Glycyrrhiza, Triticum aestivum

## Efficacy
- Antispasmodic, Sedative-hypnotic

Name of this drug: Kambakutaisoto
KEGG drug D06931

## Classification
- Therapeutic category of drugs in Japan > 5  Crude drugs and Chinese medicine formulations > 52  Traditional Chinese medicines > 520  Traditional Chinese medicines > 5200  Traditional Chinese medicines
- Classification of Japanese OTC drugs > Kampo preparations > 78 Kampo formulas (210 formulas)
- Risk category of Japanese OTC drugs > Second-class OTC drugs > TCM formulas > Kambakutaisoto
- Traditional Chinese Medicine in Japan > Formulas > Formulas for Qi > Sedative formulas

## Comment
- Therapeutic category: 5200
- Product: D06931<JP>

## Cross-references
- PubChem: 51091273
